Gene Network Analysis of Small Molecules with Autoimmune Disease Associated Genes Predicts a Novel Strategy for Drug Efficacy
Gene Network Analysis of Small Molecules with Autoimmune Disease Associated Genes Predicts a Novel Strategy for Drug Efficacy. Amit K. Maiti, et al. Autoimmun Rev. ;12(4):510-522. PMC3577986, F1

Genetically associated genes (dark blue) interact to form a common network although some of the interlinking genes (sky blue) to complete a biological pathway. Small molecules are red and miRNAs are shown in orange.

Possible Homo sapiens genes, matched automatically to the figure's text: HDAC1, LYN, SCUBE1, BCL2, SELP, HNF4A, CBL, ITPR3, PDCD1, REL, C2, STAT4, DNASE1, TNFSF4, CD226, PPARG, ERBB2, TYK2, FCGR3A, PTPN22, HSP90B1, TREX1, STK16, IL2, IL10, BLK, TGFBI
